Organism: Homo sapiens

Regulation collected from pathway and interaction resources:
HIF1A (Hypoxia-inducible factor 1-alpha) regulates transcription of [this gene product] [HTRIdb; PMID 19828020]
Binding partners, no direction known: USHBP1 [HuRI, IntAct; PMID 25416956, 32296183]

Intercellular roles and location: intracellular

Target: SEC14L4
Identifier: Q9UDX3
Protein name: SEC14-like protein 4